Organism: Thermotoga sp. (strain RQ2)

Sub-pathway: D-xylulose 5-phosphate from L-arabinose (bacterial route)
Step 1 of 3: L-arabinose isomerase, gene araA (TRQ2_0672), UniProt B1L9M7, EC 5.3.1.4
  beta-L-arabinopyranose = L-ribulose [RHEA:14821]
  Cofactors: Mn(2+)
  Evidence for the pathway: by sequence model

Pathway: L-arabinose degradation via L-ribulose (carbohydrate degradation) in Thermotoga sp. (strain RQ2).
